Organism: Mus musculus

Ligands in cell-cell communication lists:
Arf1 (ADP-ribosylation factor 1): listed by Cain 2020, Ding 2016, LIANA mouse consensus, NicheNet v1, Skelly 2018
Egf (Pro-epidermal growth factor): listed by LIANA mouse consensus
Oleic acid: listed by MEBOCOST; metabolite enzyme
Serpina1c (Alpha-1-antitrypsin 1-3): listed by Cain 2020

Receptor: Pld2
Protein name: Phospholipase D2